BLOC1S1: pathway-derived functional interactions
Reactome functional interaction network. Organism: Homo sapiens.

BLOC1S1 is functionally linked, without direction, to [same complex, shared input] BLOC1S3, BLOC1S4, BLOC1S6, DTNBP1, NAPA, TXNDC5.